Proposed role of the ATX-LPA axis in skeletal muscle insulin signaling and mitochondrial function
Autotaxin-LPA signaling contributes to obesity-induced insulin resistance in muscle and impairs mitochondrial metabolism. Kenneth D’Souza, et al. J Lipid Res. 2018 Oct;59(10):1805-1817. PMC6168304, Fig. 9

Proposed role of the ATX-LPA axis in skeletal muscle insulin signaling and mitochondrial function. In diet-induced obesity, increases in ATX-LPA contribute to impaired skeletal muscle insulin signaling and glucose transport, a primary driver of systemic insulin resistance and type 2 diabetes. Inhibition of the ATX-LPA pathway enhances skeletal muscle insulin signaling, glucose transport, and mitochondrial glucose oxidation in an obesogenic milieu, thereby ameliorating diet-induced obesity and glucose homeostasis. GSV, Glut4 storage vesicles; P, phosphorylation; G, glucose.

Candidate Homo sapiens genes, from OCR of the figure and alias matching: AKT2, LPA, AKT1, AKT3
